MNXR158031: 3-hydroxacyl-CoA dehydrogenase (10:1 3-hydroxy-(6Z))

Reaction: 3-hydroxy-(6Z)-decenoyl-CoA + NAD(+) = 3-oxo-(6Z)-decenoyl-CoA + NADH
Not balanced or not checked.
Compounds:
- 3-hydroxy-(6Z)-decenoyl-CoA (MNXM1091767; biggM:3hdc6coa)
- NAD(+) (MNXM8; chebi:57540), C21H26N7O14P2, charge -1, SMILES NC(=O)C1=CC=C[N+]([C@@H]2O[C@H](COP(=O)([O-])OP(=O)([O-])OC[C@H]3O[C@@H](N4C=NC5=C4N=CN=C5N)[C@H](O)[C@@H]3O)[C@@H](O)[C@H]2O)=C1
- 3-oxo-(6Z)-decenoyl-CoA (MNXM1091864; biggM:3odc6coa)
- NADH (MNXM10; chebi:57945), C21H27N7O14P2, charge -2, SMILES NC(=O)C1=CN([C@@H]2O[C@H](COP(=O)([O-])OP(=O)([O-])OC[C@H]3O[C@@H](N4C=NC5=C4N=CN=C5N)[C@H](O)[C@@H]3O)[C@@H](O)[C@H]2O)C=CC1

The same reaction in each source database:
- BiGG HADH101_3H6Z_m (3-hydroxacyl-CoA dehydrogenase (10:1 3-hydroxy-(6Z))): H+ + Nicotinamide adenine dinucleotide - reduced + 3-oxo-(6Z)-decenoyl-CoA = Nicotinamide adenine dinucleotide + 3-hydroxy-(6Z)-decenoyl-CoA
